Organism: Homo sapiens

Regulation collected from pathway and interaction resources:
ATM (Serine-protein kinase ATM) activates [this gene product] [SIGNOR, SPIKE; PMID 29939287, 17525332]
CSNK2A1 (Casein kinase II subunit alpha) activates [this gene product] [InnateDB, PhosphoSite, SIGNOR; PMID 23858473, 24782567]
BIRC6+RPS27A complex activates [this gene product] [SIGNOR; PMID 34199813]
BIRC6+UBA52 complex activates [this gene product] [SIGNOR; PMID 34199813]
BIRC6+UBB complex activates [this gene product] [SIGNOR; PMID 34199813]
BIRC6+UBC complex activates [this gene product] [SIGNOR; PMID 34199813]
CDK2 (Cyclin-dependent kinase 2) activates [this gene product] [PhosphoSite, SIGNOR; PMID 33082307]
CDK3 (Cyclin-dependent kinase 3) activates [this gene product] [PhosphoSite, SIGNOR; PMID 33082307]
PPP1CA (Serine/threonine-protein phosphatase PP1-alpha catalytic subunit) inhibits [this gene product] [InnateDB, SIGNOR; PMID 23858473]
RPS27A+UBE2A complex activates [this gene product] [SIGNOR; PMID 34199813]
RPS27A+UBE2B complex activates [this gene product] [SIGNOR; PMID 34199813]
RPS27A+UBE2C complex activates [this gene product] [SIGNOR; PMID 34199813]
RPS27A+UBE2D1 complex activates [this gene product] [SIGNOR; PMID 34199813]
RPS27A+UBE2D2 complex activates [this gene product] [SIGNOR; PMID 34199813]
RPS27A+UBE2D3 complex activates [this gene product] [SIGNOR; PMID 34199813]
RPS27A+UBE2D4 complex activates [this gene product] [SIGNOR; PMID 34199813]
RPS27A+UBE2E1 complex activates [this gene product] [SIGNOR; PMID 34199813]
RPS27A+UBE2E2 complex activates [this gene product] [SIGNOR; PMID 34199813]
RPS27A+UBE2E3 complex activates [this gene product] [SIGNOR; PMID 34199813]
RPS27A+UBE2G1 complex activates [this gene product] [SIGNOR; PMID 34199813]
RPS27A+UBE2G2 complex activates [this gene product] [SIGNOR; PMID 34199813]
RPS27A+UBE2H complex activates [this gene product] [SIGNOR; PMID 34199813]
RPS27A+UBE2I complex activates [this gene product] [SIGNOR; PMID 34199813]
RPS27A+UBE2J1 complex activates [this gene product] [SIGNOR; PMID 34199813]
RPS27A+UBE2J2 complex activates [this gene product] [SIGNOR; PMID 34199813]
RPS27A+UBE2K complex activates [this gene product] [SIGNOR; PMID 34199813]
RPS27A+UBE2L3 complex activates [this gene product] [SIGNOR; PMID 34199813]
RPS27A+UBE2L5 complex activates [this gene product] [SIGNOR; PMID 34199813]
RPS27A+UBE2L6 complex activates [this gene product] [SIGNOR; PMID 34199813]
RPS27A+UBE2M complex activates [this gene product] [SIGNOR; PMID 34199813]
RPS27A+UBE2N complex activates [this gene product] [SIGNOR; PMID 34199813]
RPS27A+UBE2NL complex activates [this gene product] [SIGNOR; PMID 34199813]
RPS27A+UBE2Q1 complex activates [this gene product] [SIGNOR; PMID 34199813]
RPS27A+UBE2Q2 complex activates [this gene product] [SIGNOR; PMID 34199813]
RPS27A+UBE2R2 complex activates [this gene product] [SIGNOR; PMID 34199813]
RPS27A+UBE2S complex activates [this gene product] [SIGNOR; PMID 34199813]
RPS27A+UBE2T complex activates [this gene product] [SIGNOR; PMID 34199813]
RPS27A+UBE2U complex activates [this gene product] [SIGNOR; PMID 34199813]
RPS27A+UBE2V1 complex activates [this gene product] [SIGNOR; PMID 34199813]
RPS27A+UBE2V2 complex activates [this gene product] [SIGNOR; PMID 34199813]
RPS27A+UBE2W complex activates [this gene product] [SIGNOR; PMID 34199813]
RPS27A+UBE2Z complex activates [this gene product] [SIGNOR; PMID 34199813]
UBA52+UBE2A complex activates [this gene product] [SIGNOR; PMID 34199813]
UBA52+UBE2B complex activates [this gene product] [SIGNOR; PMID 34199813]
UBA52+UBE2C complex activates [this gene product] [SIGNOR; PMID 34199813]
UBA52+UBE2D1 complex activates [this gene product] [SIGNOR; PMID 34199813]
UBA52+UBE2D2 complex activates [this gene product] [SIGNOR; PMID 34199813]
UBA52+UBE2D3 complex activates [this gene product] [SIGNOR; PMID 34199813]
UBA52+UBE2D4 complex activates [this gene product] [SIGNOR; PMID 34199813]
UBA52+UBE2E1 complex activates [this gene product] [SIGNOR; PMID 34199813]
UBA52+UBE2E2 complex activates [this gene product] [SIGNOR; PMID 34199813]
UBA52+UBE2E3 complex activates [this gene product] [SIGNOR; PMID 34199813]
UBA52+UBE2G1 complex activates [this gene product] [SIGNOR; PMID 34199813]
UBA52+UBE2G2 complex activates [this gene product] [SIGNOR; PMID 34199813]
UBA52+UBE2H complex activates [this gene product] [SIGNOR; PMID 34199813]
UBA52+UBE2I complex activates [this gene product] [SIGNOR; PMID 34199813]
UBA52+UBE2J1 complex activates [this gene product] [SIGNOR; PMID 34199813]
UBA52+UBE2J2 complex activates [this gene product] [SIGNOR; PMID 34199813]
UBA52+UBE2K complex activates [this gene product] [SIGNOR; PMID 34199813]
UBA52+UBE2L3 complex activates [this gene product] [SIGNOR; PMID 34199813]
UBA52+UBE2L5 complex activates [this gene product] [SIGNOR; PMID 34199813]
UBA52+UBE2L6 complex activates [this gene product] [SIGNOR; PMID 34199813]
UBA52+UBE2M complex activates [this gene product] [SIGNOR; PMID 34199813]
UBA52+UBE2N complex activates [this gene product] [SIGNOR; PMID 34199813]
UBA52+UBE2NL complex activates [this gene product] [SIGNOR; PMID 34199813]
UBA52+UBE2Q1 complex activates [this gene product] [SIGNOR; PMID 34199813]
UBA52+UBE2Q2 complex activates [this gene product] [SIGNOR; PMID 34199813]
UBA52+UBE2R2 complex activates [this gene product] [SIGNOR; PMID 34199813]
UBA52+UBE2S complex activates [this gene product] [SIGNOR; PMID 34199813]
UBA52+UBE2T complex activates [this gene product] [SIGNOR; PMID 34199813]
UBA52+UBE2U complex activates [this gene product] [SIGNOR; PMID 34199813]
UBA52+UBE2V1 complex activates [this gene product] [SIGNOR; PMID 34199813]
UBA52+UBE2V2 complex activates [this gene product] [SIGNOR; PMID 34199813]
UBA52+UBE2W complex activates [this gene product] [SIGNOR; PMID 34199813]
UBA52+UBE2Z complex activates [this gene product] [SIGNOR; PMID 34199813]
UBB+UBE2A complex activates [this gene product] [SIGNOR; PMID 34199813]
UBB+UBE2B complex activates [this gene product] [SIGNOR; PMID 34199813]
UBB+UBE2C complex activates [this gene product] [SIGNOR; PMID 34199813]
UBB+UBE2D1 complex activates [this gene product] [SIGNOR; PMID 34199813]
UBB+UBE2D2 complex activates [this gene product] [SIGNOR; PMID 34199813]
UBB+UBE2D3 complex activates [this gene product] [SIGNOR; PMID 34199813]
UBB+UBE2D4 complex activates [this gene product] [SIGNOR; PMID 34199813]
UBB+UBE2E1 complex activates [this gene product] [SIGNOR; PMID 34199813]
UBB+UBE2E2 complex activates [this gene product] [SIGNOR; PMID 34199813]
UBB+UBE2E3 complex activates [this gene product] [SIGNOR; PMID 34199813]
UBB+UBE2G1 complex activates [this gene product] [SIGNOR; PMID 34199813]
UBB+UBE2G2 complex activates [this gene product] [SIGNOR; PMID 34199813]
UBB+UBE2H complex activates [this gene product] [SIGNOR; PMID 34199813]
UBB+UBE2I complex activates [this gene product] [SIGNOR; PMID 34199813]
UBB+UBE2J1 complex activates [this gene product] [SIGNOR; PMID 34199813]
UBB+UBE2J2 complex activates [this gene product] [SIGNOR; PMID 34199813]
UBB+UBE2K complex activates [this gene product] [SIGNOR; PMID 34199813]
UBB+UBE2L3 complex activates [this gene product] [SIGNOR; PMID 34199813]
UBB+UBE2L5 complex activates [this gene product] [SIGNOR; PMID 34199813]
UBB+UBE2L6 complex activates [this gene product] [SIGNOR; PMID 34199813]
UBB+UBE2M complex activates [this gene product] [SIGNOR; PMID 34199813]
UBB+UBE2N complex activates [this gene product] [SIGNOR; PMID 34199813]
UBB+UBE2NL complex activates [this gene product] [SIGNOR; PMID 34199813]
UBB+UBE2Q1 complex activates [this gene product] [SIGNOR; PMID 34199813]
UBB+UBE2Q2 complex activates [this gene product] [SIGNOR; PMID 34199813]
UBB+UBE2R2 complex activates [this gene product] [SIGNOR; PMID 34199813]
UBB+UBE2S complex activates [this gene product] [SIGNOR; PMID 34199813]
UBB+UBE2T complex activates [this gene product] [SIGNOR; PMID 34199813]
UBB+UBE2U complex activates [this gene product] [SIGNOR; PMID 34199813]
UBB+UBE2V1 complex activates [this gene product] [SIGNOR; PMID 34199813]
UBB+UBE2V2 complex activates [this gene product] [SIGNOR; PMID 34199813]
UBB+UBE2W complex activates [this gene product] [SIGNOR; PMID 34199813]
UBB+UBE2Z complex activates [this gene product] [SIGNOR; PMID 34199813]
UBC+UBE2A complex activates [this gene product] [SIGNOR; PMID 34199813]
UBC+UBE2B complex activates [this gene product] [SIGNOR; PMID 34199813]
UBC+UBE2C complex activates [this gene product] [SIGNOR; PMID 34199813]
UBC+UBE2D1 complex activates [this gene product] [SIGNOR; PMID 34199813]
UBC+UBE2D2 complex activates [this gene product] [SIGNOR; PMID 34199813]
UBC+UBE2D3 complex activates [this gene product] [SIGNOR; PMID 34199813]
UBC+UBE2D4 complex activates [this gene product] [SIGNOR; PMID 34199813]
UBC+UBE2E1 complex activates [this gene product] [SIGNOR; PMID 34199813]
UBC+UBE2E2 complex activates [this gene product] [SIGNOR; PMID 34199813]
UBC+UBE2E3 complex activates [this gene product] [SIGNOR; PMID 34199813]
UBC+UBE2G1 complex activates [this gene product] [SIGNOR; PMID 34199813]
UBC+UBE2G2 complex activates [this gene product] [SIGNOR; PMID 34199813]
UBC+UBE2H complex activates [this gene product] [SIGNOR; PMID 34199813]
UBC+UBE2I complex activates [this gene product] [SIGNOR; PMID 34199813]
UBC+UBE2J1 complex activates [this gene product] [SIGNOR; PMID 34199813]
UBC+UBE2J2 complex activates [this gene product] [SIGNOR; PMID 34199813]
UBC+UBE2K complex activates [this gene product] [SIGNOR; PMID 34199813]
UBC+UBE2L3 complex activates [this gene product] [SIGNOR; PMID 34199813]
UBC+UBE2L5 complex activates [this gene product] [SIGNOR; PMID 34199813]
UBC+UBE2L6 complex activates [this gene product] [SIGNOR; PMID 34199813]
UBC+UBE2M complex activates [this gene product] [SIGNOR; PMID 34199813]
UBC+UBE2N complex activates [this gene product] [SIGNOR; PMID 34199813]
UBC+UBE2NL complex activates [this gene product] [SIGNOR; PMID 34199813]
UBC+UBE2Q1 complex activates [this gene product] [SIGNOR; PMID 34199813]
UBC+UBE2Q2 complex activates [this gene product] [SIGNOR; PMID 34199813]
UBC+UBE2R2 complex activates [this gene product] [SIGNOR; PMID 34199813]
UBC+UBE2S complex activates [this gene product] [SIGNOR; PMID 34199813]
UBC+UBE2T complex activates [this gene product] [SIGNOR; PMID 34199813]
UBC+UBE2U complex activates [this gene product] [SIGNOR; PMID 34199813]
UBC+UBE2V1 complex activates [this gene product] [SIGNOR; PMID 34199813]
UBC+UBE2V2 complex activates [this gene product] [SIGNOR; PMID 34199813]
UBC+UBE2W complex activates [this gene product] [SIGNOR; PMID 34199813]
UBC+UBE2Z complex activates [this gene product] [SIGNOR; PMID 34199813]
Signalling regulators without a cited paper, each activates [this gene product]: SUV39H1 [Wang]
ELK1 (ETS domain-containing protein Elk-1) induces transcription of [this gene product] [NTNU.Curated, TRRUST, DoRothEA confidence D; PMID 22689058]
RUNX1 (Runt-related transcription factor 1) induces transcription of [this gene product] [JASPAR, NTNU.Curated, PAZAR, SIGNOR, TRRUST, DoRothEA confidence A; PMID 22689058]
SMARCA4 (SWI/SNF-related matrix-associated actin-dependent regulator of chromatin subfamily A member 4) induces transcription of [this gene product] [TRRUST; PMID 14555651]
SOX4 (Transcription factor SOX-4) induces transcription of [this gene product] [ExTRI, GEREDB, NTNU.Curated; PMID 16204320]
SOX9 (Transcription factor SOX-9) induces transcription of [this gene product] [ARACNe-GTEx, Pavlidis2021, ReMap, DoRothEA confidence C; PMID 26525672]
hsa-miR-22-3p targets the mRNA of [this gene product] [ncRDeathDB; PMID 20081105]
hsa-miR-22-5p targets the mRNA of [this gene product] [ncRDeathDB; PMID 20081105]
hsa-miR-9 targets the mRNA of [this gene product] [ncRDeathDB; PMID 23509296]
hsa-miR-9-3p targets the mRNA of [this gene product] [ncRDeathDB; PMID 23509296]
Small molecules without a cited paper, each acts on [this gene product]: 5426 [CancerDrugsDB]
Phosphorylation at Ser436 by CDK2 [PhosphoSite]; CDK3 [PhosphoSite]
Phosphorylation at Ser538 by CSNK2A1 [PhosphoSite]
Phosphorylation at Ser624 by CDK2 [PhosphoSite, SIGNOR; PMID 33082307]; CDK3 [PhosphoSite, SIGNOR; PMID 33082307]
Dephosphorylation at Ser726 by PPP1CA [SIGNOR; PMID 23858473]
Phosphorylation at Ser726 by CSNK2A1 [PhosphoSite, SIGNOR; PMID 23858473]
Phosphorylation at Ser858 by CSNK2A1 [PhosphoSite]
Binding partners, no direction known: CREBBP [HPRD, SPIKE; PMID 11568182, 16713569]; RBBP4 [HINT, InnateDB, IntAct; PMID 30462309, 23858473]

Intercellular roles and location: intracellular
SIGNOR pathways: Acute Myeloid Leukemia

Target: MECOM
Identifier: Q03112
Protein name: Histone-lysine N-methyltransferase MECOM